J 104132
Canis lupus familiaris, Comparative Toxicogenomics Database, MeSH C119319

J 104132 binds to protein:
- EDNRA, EDNRB (PMID 11483691)
